CUX2 (cut like homeobox 2)
Homo sapiens, CollecTRI2

Regulator class: DNA-binding transcription factor
Content: signed links from curated resources and from text mining of abstracts (ExTRI2); counts in brackets are statements of an increase or a decrease

Activated targets (11):
- A1BG (alpha-1-B glycoprotein): ExTRI2; PMID 22966202
- ACTB (actin beta): GOA
- ADCY1 (adenylate cyclase 1): ExTRI2 (3 up, 0 down); PMID 36242624
- CDKN1B (cyclin dependent kinase inhibitor 1B): ExTRI2; PMID 18223201
- CYP3A4 (cytochrome P450 family 3 subfamily A member 4): ExTRI2; PMID 22966202
- DLG4 (discs large MAGUK scaffold protein 4): GOA
- GRIN2B (glutamate ionotropic receptor NMDA type subunit 2B): GOA
- NEUROD1 (neuronal differentiation 1): ExTRI2; PMID 18223201
- RELN (reelin): ExTRI2; PMID 18327765
- TOX (thymocyte selection associated high mobility group box): ExTRI2; PMID 22966202
- TRIM24 (tripartite motif containing 24): ExTRI2; PMID 22966202

Repressed targets (2):
- DLL1 (delta like canonical Notch ligand 1): NTNU Curated; PMID 24512687
- ONECUT1 (one cut homeobox 1): ExTRI2; PMID 26218442

Targets with no sign in the literature, given a positive sign by the database's default rules (4):
- AHR (aryl hydrocarbon receptor): ExTRI2; PMID 31345160
- NCAM1 (neural cell adhesion molecule 1): ExTRI2; PMID 8798433, 11353453
- NEFH (neurofilament heavy chain): ExTRI2; PMID 21945863
- NTRK1 (neurotrophic receptor tyrosine kinase 1): ExTRI2; PMID 21945863
